A KEGG ortholog group

[Diseases]
* Autosomal recessive intellectual developmental disorder (H00768)

[Functional classification]
* KEGG Orthology (KO) > Brite Hierarchies > Protein families: genetic information processing > Transfer RNA biogenesis
* Enzymes > 2. Transferases > 2.1  Transferring one-carbon groups > 2.1.1  Methyltransferases > 2.1.1.229  tRNA (carboxymethyluridine34-5-O)-methyltransferase
* Transfer RNA biogenesis > Eukaryotic type > tRNA modification factors > Methyltransferases

The ortholog described above: alkylated DNA repair protein alkB homolog 8
KEGG ortholog K10770
Symbol: ALKBH8, TRM9
EC: 1.14.11.-, 2.1.1.229

[Genes in model organisms]
* Homo sapiens (human): ALKBH8
* Mus musculus (house mouse): Alkbh8
* Drosophila melanogaster (fruit fly): CG17807
* Caenorhabditis elegans (nematode): alkb-8
* Arabidopsis thaliana (thale cress): TRM9, AT1G36310
* Rattus norvegicus (rat): Alkbh8
* Danio rerio (zebrafish): alkbh8
* Oryza sativa japonica (Japanese rice): 4330741

[Cross-references]
* GO: 0016300

[References]
* Songe-Moller L et al. Mammalian ALKBH8 possesses tRNA methyltransferase activity required for the biogenesis of multiple wobble uridine modifications implicated in translational decoding. Mol Cell Biol 30:1814-27 (2010) doi:10.1128/MCB.01602-09
* Fu D et al. Human AlkB homolog ABH8 Is a tRNA methyltransferase required for wobble uridine modification and DNA damage survival. Mol Cell Biol 30:2449-59 (2010) doi:10.1128/MCB.01604-09
